RHEA:68912: propanoate + NADPH + ATP + H(+) = propanal + AMP + diphosphate + NADP(+)

Left side:
- propanoate [propionate]: CHEBI:17272; formula C3H5O2, charge -1; SMILES CCC(=O)[O-]
- NADPH [NADPH(4−)]: CHEBI:57783; formula C21H26N7O17P3, charge -4; SMILES NC(=O)C1=CN([C@@H]2O[C@H](COP(=O)([O-])OP(=O)([O-])OC[C@H]3O[C@@H](n4cnc5c(N)ncnc54)[C@H](OP(=O)([O-])[O-])[C@@H]3O)[C@@H](O)[C@H]2O)C=CC1
- ATP [ATP(4−)]: CHEBI:30616; formula C10H12N5O13P3, charge -4; SMILES Nc1ncnc2c1ncn2[C@@H]1O[C@H](COP(=O)([O-])OP(=O)([O-])OP(=O)([O-])[O-])[C@@H](O)[C@H]1O
- H(+) [hydron]: CHEBI:15378; formula H, charge 1; SMILES [H+]
Right side:
- propanal: CHEBI:17153; formula C3H6O, charge 0; SMILES CCC=O
- AMP [adenosine 5'-monophosphate(2−)]: CHEBI:456215; formula C10H12N5O7P, charge -2; SMILES Nc1ncnc2c1ncn2[C@@H]1O[C@H](COP(=O)([O-])[O-])[C@@H](O)[C@H]1O
- diphosphate [diphosphate(3−)]: CHEBI:33019; formula HO7P2, charge -3; SMILES O=P([O-])([O-])OP(=O)([O-])O
- NADP(+) [NADP(3−)]: CHEBI:58349; formula C21H25N7O17P3, charge -3; SMILES NC(=O)c1ccc[n+]([C@@H]2O[C@H](COP(=O)([O-])OP(=O)([O-])OC[C@H]3O[C@@H](n4cnc5c(N)ncnc54)[C@H](OP(=O)([O-])[O-])[C@@H]3O)[C@@H](O)[C@H]2O)c1
Reaction SMILES (left to right): CCC(=O)[O-].NC1=NC=NC2=C1N=CN2[C@@H]1O[C@H](COP(=O)([O-])OP(=O)([O-])OP(=O)([O-])[O-])[C@@H](O)[C@H]1O.NC(=O)C1=CN([C@@H]2O[C@H](COP(=O)([O-])OP(=O)([O-])OC[C@H]3O[C@@H](N4C=NC5=C4N=CN=C5N)[C@H](OP(=O)([O-])[O-])[C@@H]3O)[C@@H](O)[C@H]2O)C=CC1.[H+]>>[H]C(=O)CC.NC1=NC=NC2=C1N=CN2[C@@H]1O[C@H](COP(=O)([O-])[O-])[C@@H](O)[C@H]1O.O=P([O-])([O-])OP(=O)([O-])O.NC(=O)C1=CC=C[N+]([C@@H]2O[C@H](COP(=O)([O-])OP(=O)([O-])OC[C@H]3O[C@@H](N4C=NC5=C4N=CN=C5N)[C@H](OP(=O)([O-])[O-])[C@@H]3O)[C@@H](O)[C@H]2O)=C1
Status: approved, chemically balanced.
Specific form of: a carboxylate + NADPH + ATP + H(+) = an aldehyde + AMP + diphosphate + NADP(+) (RHEA:50916)

Enzymes curated in Swiss-Prot (1 proteins, 1 organisms):
- Neurospora crassa (strain ATCC 24698 / 74-OR23-1A / CBS 708.71 / DSM 1257 / FGSC 987): NCU05000, Carboxylic acid reductase (Q7RW48; physiological direction left-to-right; experimental; PMID:29515539)

Literature: PMID:29515539
